MNXR132011: reaction in the MetaNetX namespace

Reaction: XIAP + Caspase-9 cleaved = Caspase-9 cleaved-XIAP complex
Not balanced or not checked.
Compounds:
- XIAP (MNXM162870; sabiorkM:28792)
- Caspase-9 cleaved (MNXM162941; sabiorkM:28795)
- Caspase-9 cleaved-XIAP complex (MNXM164668; sabiorkM:28797)

The same reaction in each source database:
- SABIO-RK 13396: XIAP + Caspase-9 cleaved = Caspase-9 cleaved-XIAP complex
